HS3ST1: innate immunity interactions
Curated in InnateDB. Organism: Homo sapiens.

- APP interacts with HS3ST1 (physical association). protein array, PMID 21832049